Organism: Homo sapiens

Receptors in cell-cell communication lists:
1. LHCGR (Lutropin-choriogonadotropic hormone receptor): listed by ConnectomeDB2025; PMID 12727981

Ligand: CGB2
Protein name: Choriogonadotropin subunit beta variant 2